assimilatory Fe(III) reduction (plants)

Organism: Arabidopsis thaliana
Source: AraCyc PMN 17

Reaction steps:
1. 2 Fe(III)-siderophore + NADH => 2 Fe(II)-siderophore + NAD+ + H+ (EC 1.16.1.7; FERRIC-CHELATE-REDUCTASE-RXN)
   enzyme: ferric-chelate reductase, encoded by FRD1 (AT1G01580), AT5G23980, FRO5 (AT5G23990), AT5G50160, AT1G01590, AT1G23020
   enzyme: ferric chelate reductase, encoded by AT5G49740; evidence: PMID 16006655. Note: A cDNA clone encoding a ferric chelate reductase was isolated from Arabidopsis. The cDNA was recombinantly expressed in yeast and the transcript was shown to increase the iron reduction activity in yeast [PMID 16006655].
   enzyme: ferric-chelate reductase, encoded by AT5G49740; evidence: PMID 16006655. Note: A cDNA clone encoding a ferric chelate reductase was isolated from Arabidopsis. The cDNA was recombinantly expressed in yeast and the transcript was shown to increase the iron reduction activity in yeast [PMID 16006655].
2. an Fe(II)-siderophore + H+ => a siderophore + Fe2+ (RXN-14960; spontaneous)
3. 2 Fe2+ [out] => 2 Fe2+ [in] (TRANS-RXN-171)
   enzyme: iron regulated transporter, encoded by AT4G19680; evidence: PMID 11389759. Note: A cDNA clone encoding a root-periphery iron transporter was isolated from iron-deficient roots of Arabidopsis. This cDNA was recombinantly expressed in yeast and shown to be homologous to IRT1 but lacking its broad specificity, it exclusively transports iron and zinc [PMID 11389759].
   enzyme: iron regulated transporter, encoded by AT4G19690; evidence: PMID 12084823. Note: A cDNA clone encoding a transporter for high affinity metal uptake was isolated from iron starved roots of Arabidopsis. IRT1 knockout mutant of Arabidopsis is chlorotic and has severe growth defects. The IRT1 green fluroscent protein fusion gets transiently expressed in culture cells and localizes to plasma membrane [PMID 12084823].

Genes (10): FRO2, FRO4, FRO5, FRO8, FRO1, FRO7, FRO3, IRT2, IRT1, FRO6

Identifier: PWY-5934
Pathway class: Iron Metabolism
References: PMID 10067892, 11389759, 12084823, 17449639

Summary:
Supporting evidence for this pathway in Arabidopsis thaliana col: Enzyme(s) that catalyzes one or more of the key reactions in this pathway were predicted in Arabidopsis thaliana col. Summary from MetaCyc: Iron deficiency effects all aspects of plant development, including photosynthesis, respiration, and growth processes. Though abundant in soil, iron is frequently found in the form of insoluble oxides and oxyhydroxides, and is not available for direct uptake. Plants have evolved several tightly regulated strategies to absorb iron. Chelation of Fe3+ by phytosiderophores" secreted from the plant roots is one such strategy [PMID 17449639]. Under low Fe conditions the enzyme Ferric reduction oxidase 7, chloroplastic is induced and reduces the chelated Fe3+ to Fe2+, which is taken into the plant by Fe-regulated transporters in the roots. This process is widespread in non graminaceous plants.
